ACTL6A (actin-like 6A)
Signalling relations curated in SPIKE. Organism: Homo sapiens.

Member of: SWI/SNF (complex); NuA4 (complex); INO80 (complex); SRCAP-(SWR-C) (complex)
Upstream: ATR regulates (effect not stated) ACTL6A by phosphorylation. QIN [Mu 2007, PMID 17478428]
Downstream: ACTL6A activates (+) ATM by acetylation [Sun 2005, PMID 16141325]
Interacts with: MCRS1 (Y2H) [PMID 17145710]; KAT5 (Y2H) [PMID 17145710]; ACTR6 (Y2H) [PMID 17145710]; INO80B (Y2H) [PMID 17145710]; ING3 (Y2H) [PMID 17145710]; RUVBL2 (Y2H) [PMID 17145710]; SMARCD2 (Y2H) [PMID 17145710]; SMARCD1 (Y2H) [PMID 17145710]; SMARCC2 (Y2H) [PMID 17145710]; SMARCC1 (Y2H) [PMID 17145710]; SMARCB1 (Y2H) [PMID 17145710]; SMARCA4 (Y2H) [PMID 17145710]; SMARCE1 (Y2H) [PMID 17145710]; VPS72 (Y2H) [PMID 17145710]; EPC2 (Y2H) [PMID 17145710]; YEATS4 (Y2H) [PMID 17145710]; ZNHIT1 (Y2H) [PMID 17145710]; DMAP1 (Y2H) [PMID 17145710]; INO80E (Y2H) [PMID 17145710]; EAF1 (Y2H) [PMID 17145710]; EPC1 (Y2H) [PMID 17145710]; EP400 (Y2H) [PMID 17145710]; MORF4L1 (Y2H) [PMID 17145710]; MORF4L2 (Y2H) [PMID 17145710]; EWSR1 (IP) [PMID 16189514, 16713569]
Interacts with: MRGBP (Y2H) [PMID 17145710]; ARHGDIA (IP) [PMID 16169070]; ATM [PMID 16141325]; ACTR8 (Y2H) [PMID 17145710]; MAP3K8 (Y2H) [PMID 17145710]; RUVBL1 (Y2H) [PMID 17145710]; RELB (Y2H) [PMID 14743216, 17145710]; TRRAP (Y2H) [PMID 17145710]